Organism: Homo sapiens
Source: PhosphoSitePlus regulatory sites

Modified sites with a known effect (1):
- K195 ubiquitylation: QKLIFKGkSLKEMET | domain ubiquitin | process: carcinogenesis, induced; cell growth, induced | PMID 12874020

Protein: BAG1 (BAG cochaperone 1)
Protein type: Motility/polarity/chemotaxis; Nuclear receptor co-regulator
UniProt: Q99933
